# Transferred to 7.2.4.4
EC 4.1.1.89
Class: Lyases > Carbon-carbon lyases > Carboxy-lyases

Comment:
- Transferred entry: biotin-dependent malonate decarboxylase. Now EC 7.2.4.4, biotin-dependent malonate decarboxylase

History:
- EC 4.1.1.89 created 2008, deleted 2018
